Acetyl-CoA acyltransferase (3-ketoacyl-CoA thiolase, peroxisomal, POT1, UniProt P27796)

Organism: Saccharomyces cerevisiae S288C
EC: 2.3.1.16
Copies in the complex: 4

Reactions catalysed:
Tetradecanoyl-CoA  + Acetyl-CoA <=> 3-Oxohexadecanoyl-CoA + Coenzyme A
Lauroyl-CoA + Acetyl-CoA => 3-Oxotetradecanoyl-CoA + Coenzyme A
Decanoyl-CoA + Acetyl-CoA => 3-Oxododecanoyl-CoA + Coenzyme A
Octanoyl-CoA + Acetyl-CoA <=> 3-Oxodecanoyl-CoA + Coenzyme A
Acetyl-CoA + Hexanoyl-CoA <=> 3-Oxooctanoyl-CoA + Coenzyme A
Acetyl-CoA + Butyryl-CoA => 3-Oxohexanoyl-CoA + Coenzyme A